Caption: The Proposed impact of the MM500 study data under the clinical treatment cycle, where the patient from a healthy state enters into a progressive disease evolvement process. The first indication of early melanoma disease onset is discovered by an image capture, for example, CT (high resolution), and/or MR, accompanied by a genomic mutation signature, along with protein localization and expression. Assignments of posttranslational modifications, as well as pathway biology activations, and histopathology characterizations added to the disease status. Based on the diagnosis output, a dedicated and optimized drug treatment is presented to the patient. The melanoma disease cycle is reinforced upon metastasis development, that entails a resistance build up
Paper: The Human Melanoma Proteome Atlas—Complementing the melanoma transcriptome. Lazaro Hiram Betancourt, et al. Clin Transl Med. 2021 Jul;11(7):e451. PMC8299047, F8
Pathway figure: Human Melanoma Proteome Atlas—Complementing the melanoma transcriptome
